TAAR1-mediated signaling via G-alpha-q (phospholipase c-activating, IP3, DAG) following activation by cyclohexylamine (Human).
Organism: Homo sapiens
Type: Gene Ontology causal activity model
Gene products: GNAQ, PLCB3, TAAR1

Activities:
1. trace-amine receptor activity, enabled by TAAR1 [direct assay: PMID 37935376, PMID 37963465]
   input: GNAQ [PMID 37935376, PMID 37963465]
   occurs in: endomembrane system [PMID 11723224]
   part of: phospholipase C-activating G protein-coupled receptor signaling pathway [PMID 37935376, PMID 37963465]
   small-molecule activator (+): cyclohexylammonium
   directly positively regulates (+) step 2 (GNAQ G protein activity) [direct assay: PMID 37963465]

2. G protein activity, enabled by GNAQ [direct assay: PMID 37991948]
   occurs in: plasma membrane [PMID 19001095]
   part of: phospholipase C-activating G protein-coupled receptor signaling pathway [PMID 37991948]
   directly positively regulates (+) step 3 (PLCB3 phosphatidylinositol-4,5-bisphosphate phospholipase C activity) [direct assay: PMID 37991948]

3. phosphatidylinositol-4,5-bisphosphate phospholipase C activity, enabled by PLCB3 [direct assay: PMID 9188725]
   occurs in: cytoplasm [PMID 29122926]
   output: 1D-myo-inositol 1,4,5-trisphosphate(6-) [PMID 9188725]; 1,2-diacyl-sn-glycerol [PMID 9188725]
   part of: phospholipase C-activating G protein-coupled receptor signaling pathway [PMID 20966218]